# Poor metabolism of thiopurines
KEGG disease H00964
Category: Inherited metabolic disorder

Poor metabolism of thiopurines (THPM) is inherited severe intolerance to thiopurine toxicity, caused by mutation in the TPMT gene. TPMT is part of a cascade of enzymes responsible for the metabolism of thiopurine drugs including azathioprine, mercaptopurine, and thioguanine. Recent studies identified germline NUDT15 variation as another critical determinant of thiopurine intolerance.

Genes:
* (THPM1) TPMT (thiopurine S-methyltransferase)
* (THPM2) NUDT15 (nudix hydrolase 15)

Pathways:
* Drug metabolism - other enzymes (hsa00983)

Subgroups:
* Thiopurine S-methyltransferase deficiency

Classification:
* Human diseases in ICD-11 classification > 05 Endocrine, nutritional or metabolic diseases > Metabolic disorders > Inborn errors of metabolism > 5C55  Inborn errors of purine, pyrimidine or nucleotide metabolism

Cross-references:
* ICD-11: 5C55.0Y
* MeSH: C536512
* OMIM: 610460 616903

References:
* Ford LT and Berg JD. Thiopurine S-methyltransferase (TPMT) assessment prior to starting thiopurine drug treatment; a pharmacogenomic test whose time has come. J Clin Pathol 63:288-95 (2010) PMID:20354201 [THPM1]
* Moriyama T et al. NUDT15 polymorphisms alter thiopurine metabolism and hematopoietic toxicity. Nat Genet 48:367-73 (2016) PMID:26878724 [THPM2]
